Data on one enzyme class from the literature (BRENDA) (part 1 of 4)
Reaction: a (2S)-flavan-4-one + 2-oxoglutarate + O2 = a (2R,3R)-dihydroflavonol + succinate + CO2
Natural substrates and products in Petunia x hybrida: naringenin + 2-oxoglutarate + O2 -> (2R,3R)-dihydrokaempferol + succinate + CO2 (enzyme is involved in the biosynthesis of flavonoids, catechins, and anthocyanidins) [Lukacin 1997, Lukacin 2000a]; (2S)-flavanone + 2-oxoglutarate + O2 -> (2R/3R)-dihydroflavonol + succinate + CO2 (key step towards biosynthesis of flavonols, anthocyanins and catechins) [Wellmann 2004]; a (2S)-flavan-4-one + 2-oxoglutarate + O2 -> a (2R,3R)-dihydroflavonol + succinate + CO2 [Kallscheuer 2017]
Substrates and products in Petunia x hybrida: (2S)-naringenin + 2-oxoglutarate + O2 -> (2R,3R)-dihydrokaempferol + succinate + CO2 [Britsch 1986]; eriodictyol + 2-oxoglutarate + O2 -> (2R,3R)-dihydroquercetin + succinate + CO2 ((2S)-eriodictyol) [Britsch 1986]; no activity with (2R)-naringenin and 5,7,3',4',5'-pentahydroxyflavanone [Britsch 1986]; (2S)-naringenin + 2-oxoglutarate + O2 -> (2R,3R)-dihydrokaempferol + succinate + CO2 (His220, His278 and Asp222 are part of the 2-oxoglutarate binding site) [Lukacin 1997]; naringenin + 2-oxoadipate + O2 -> dihydrokaempferol + pentanedioate + CO2 [Lukacin 1997]; eriodictyol + 2-oxoglutarate + O2 -> (2R,3R)-dihydroquercetin + succinate + CO2 (95% of the activity with naringenin) [Wellmann 2004]; naringenin + 2-oxoglutarate + O2 -> (2R,3R)-dihydrokaempferol + succinate + CO2 [Wellmann 2004]; pinocembrin + 2-oxoglutarate + O2 -> ? (38% of the activity with naringenin) [Wellmann 2004]; eriodictyol + 2-oxoglutarate + O2 -> dihydroquercetin + succinate + CO2 [Kallscheuer 2017]; naringenin + 2-oxoglutarate + O2 -> dihydrokaempferol + succinate + CO2 [Kallscheuer 2017]
Metals and ions in Petunia x hybrida: Co2+ (can partially replace Fe2+) [Britsch 1986]; Fe2+ (required) [Britsch 1986, Lukacin 1997]; Iron (non-heme iron protein. His220, His278 and Asp222 constitute three of the possible ligands for iron binding in the active site of the enzyme) [Lukacin 1997]
Activators (+) in Petunia x hybrida: ascorbate (required) [Britsch 1986]; catalase (stimulates) [Britsch 1986]
Inhibitors (-) in Petunia x hybrida: (+)-dihydrokaempferol (product inhibition) [Britsch 1986]; 3-Bromo-2-oxoglutarate (1 mM 92% inhibition) [Britsch 1986]; Cu2+ [Britsch 1986]; diethyldithiocarbamate (2 mM, 81% inhibition) [Britsch 1986]; EDTA (1 mM, 21% inhibition) [Britsch 1986]; Fe3+ (1 mM, 56% inhibition) [Britsch 1986]; KCN (1 mM, 11% inhibition) [Britsch 1986]; p-chloromercuribenzoate (1 mM, 91% inhibition) [Britsch 1986]; Pyridine-2,4-dicarboxylate (0.002 mM, 50% inhibition) [Britsch 1986]; Pyridine-2,5-dicarboxylate (0.01 mM, 40% inhibition) [Britsch 1986]; diethyldicarbonate (ascorbate protects against inactivation) [Lukacin 1997]; diethyldicarbonate [Britsch 1993]
Ki in Petunia x hybrida: 0.0012 mM for Pyridine 2,4-dicarboxylate [Britsch 1986]; 0.04 mM for Pyridine 2,5-dicarboxylate [Britsch 1986]
KM in Petunia x hybrida: varying Km-values, depending on the purification procedure [Britsch 1986]; 0.0056 mM for (2S)-naringenin [Britsch 1986]; 0.012 mM for (2S)-eriodictyol [Britsch 1986]; 0.02 mM for 2-oxoglutarate (reaction with naringenin) [Britsch 1986]; Km-values of mutant enzymes [Lukacin 1997]; 1.4 mM for 2-oxoadipate [Lukacin 1997]; 0.0019 mM for 2-oxoglutarate (wild-type enzyme) [Lukacin 2000a]; 0.0256 mM for 2-oxoglutarate (mutant enzyme S290T) [Lukacin 2000a]; 0.08 mM for 2-oxoglutarate (mutant enzyme S290A) [Lukacin 2000a]; 0.1896 mM for 2-oxoglutarate (mutant enzyme S290V) [Lukacin 2000a]
Function in Petunia x hybrida: evolution (the enzyme belongs to the family of 2-oxoglutarate-dependent dioxygenases) [Kallscheuer 2017]; metabolism ((2S)-flavanones are converted to flavonols by the activity of the 2-oxoglutarate-dependent dioxygenases flavanone 3-hydroxylase (F3H) and flavonol synthase (FLS)) [Kallscheuer 2017]
Localisation in Petunia x hybrida: soluble [Lukacin 1997, Lukacin 2000a]
Variants in Petunia x hybrida: H220Q (catalytic activity is reduced to about 0.15% of that of the wild-type enzyme. Slightly increased Km-value with respect to iron binding, as compared to the wild-type enzyme) [Lukacin 1997]; H278Q (mutant enzyme has no detectable enzyme activity) [Lukacin 1997]; N222N (catalytic activity is reduced to about 0.15% of that of the wild-type enzyme. Slightly increased Km-value with respect to iron binding, as compared to the wild-type enzyme) [Lukacin 1997]; R288K (decrease in catalytic activity and a 5fold increase in Km-value for 2-oxoglutarate) [Lukacin 1997]; R288Q (decrease in catalytic activity and a 160fold increase in Km-value for 2-oxoglutarate) [Lukacin 1997]; S290A (activity is reduced to 8% of that of the wild-type enzyme) [Lukacin 2000a]; S290T (activity is reduced to 20% of that of the wild-type enzyme) [Lukacin 2000a]; S290V (activity is reduced to 1% of that of the wild-type enzyme) [Lukacin 2000a]; four C-terminally truncated enzyme forms are generated by deletion of five, 11, 24 or 29 amino acids. The recombinant enzymes preserve their substrate electrivity, but the specific activity decreases gradually with the extent of truncation. An enzyme chimera is constructed by domain swapping replacing the C-terminal 52 amino acids of the Petunia enzyme by equivalent region of flavonol synthase from Citrus unshiu [Wellmann 2004]; the enzyme is ngineered for synthesizing polyphenol core structuressuch as the stilbene resveratrol and the (2S)-flavanone naringenin [Kallscheuer 2017]
Subunits in Petunia x hybrida: x * 35000 + x * 37000, two-dimensional SDS-PAGE [Britsch 1986]; enzyme exists as functional monomeric and oligomeric forms. The monomeric polypeptide comprises the catalytically active flavanone 3beta-hydroxylase [Lukacin 2000b]
Molecular weight in Petunia x hybrida: 35000 Da (x * 35000 + x * 37000, two-dimensional SDS-PAGE) [Britsch 1986]; 37000 Da (x * 35000 + x * 37000, two-dimensional SDS-PAGE) [Britsch 1986]; 74000 Da (gel filtration) [Britsch 1986]; 39200 Da (sedimentation equilibrium analysis) [Lukacin 2000b]
pH optimum in Petunia x hybrida: 8.5 [Britsch 1986]; pH-optima of mutant enzymes [Lukacin 1997]; 6 (wild-type enzyme, and second lower optimum at pH 8.0) [Lukacin 1997]
Storage in Petunia x hybrida: -70°C, in presence of 20 mM ascorbate, stable for more than 6 months [Britsch 1986]
Oxidation stability in Petunia x hybrida: partially stabilized under anaerobic conditions in presence of ascorbate [Britsch 1986]
Cloning in Petunia x hybrida: wild-type and mutant enzymes, expression in Escherichia coli [Lukacin 1997, Lukacin 2000a]; expression in Escherichia coli [Wellmann 2004]; functional expression of plant-derived O-methyltransferase, flavanone 3-hydroxylase, and flavonol synthase in Corynebacterium glutamicum for production of pterostilbene, kaempferol, and quercetin [Kallscheuer 2017]; gene F3H, functional recombinant expression of codon-optimized enzyme in Corynebacterium glutamicum strain DelAro4, coexpression with gene FLS encoding flavonol synthase from Populus deltoides. Coexpression fo genes F3H and FLS both from Petunia hybrida is not successful [Kallscheuer 2017]
Purification in Petunia x hybrida: wild-type and mutant enzymes [Lukacin 2000a, Wellmann 2004]; recombinant enzyme [Britsch 1993]
Application in Petunia x hybrida: synthesis (functional expression of plant-derived O-methyltransferase, flavanone 3-hydroxylase, and flavonol synthase in Corynebacterium glutamicum for production of pterostilbene, kaempferol, and quercetin) [Kallscheuer 2017]; synthesis (expression of heterologous dioxygenase genes in (2S)-flavanone-producing Corynebacterium glutamicum strains enables the production of flavanonols and flavonols, e.g kaempferol and quercetin, starting from thephenylpropanoids p-coumaric acid and caffeic acid) [Kallscheuer 2017]
Natural substrates and products in Malus domestica: a flavanone + 2-oxoglutarate + O2 -> a dihydroflavonol + succinate + CO2 [Flachowsky 2012]; eriodyctiol + 2-oxoglutarate + O2 -> dihydroquercetin + succinate + CO2 [Flachowsky 2012]
Substrates and products in Malus domestica: (2S)-naringenin + 2-oxoglutarate + O2 => (2R,3R)-dihydrokaempferol + succinate + CO2 [Leonard 2006]; eriodictyol + 2-oxoglutarate + O2 => (2R,3R)-dihydroquercetin + succinate + CO2 [Leonard 2006]; eriodictyol + 2-oxoglutarate + O2 -> (2R,3R)-dihydroquercetin + succinate + CO2 [Halbwirth 2006b]; naringenin + 2-oxoglutarate + O2 -> (2R,3R)-dihydrokaempferol + succinate + CO2 [Halbwirth 2006b]; naringenin + 2-oxoglutarate + O2 -> dihydrokaempferol + succinate + CO2 [Flachowsky 2012]
Cofactors in Malus domestica: ascorbate (required) [Halbwirth 2006b]
Metals and ions in Malus domestica: Fe2+ (required) [Halbwirth 2006b, Flachowsky 2012]
Activators (+) in Malus domestica: piperazine-1,4-bis-(2-ethane sulphonic acid) (1 mM, 96% relative activity) [Halbwirth 2006b]; pyridine-2,3-dicarboxylic acid (1 mM 205% relative activity, 0.1 mM 120% relative activity) [Halbwirth 2006b]; pyridine-2,6-dicarboxylic acid (1 mM 220% relative activity, 0.1 mM 186% relative activity) [Halbwirth 2006b]; pyridine-2,6-dicarboxylic acid chloride (1 mM, 196% relative activity, 0.1 mM 194% relative activity) [Halbwirth 2006b]; pyrrole-3,4-dicarboxylic acid diethyl ester (1 mM, 113% relative activity) [Halbwirth 2006b]; sodium 4,6-dioxo-2,2-dimethyl-5-(1-alloxyamino-butylidene)-cyclohexane-1-carboxylic acid methyl ester (0.1 mM 115% relative activity) [Halbwirth 2006b]
Inhibitors (-) in Malus domestica: 3-hydroxy-5-oxo-4-butyryl-cyclohex-3-ene-1-carboxylic acid ethyl ester (1 mM 36% relative activity, 0.1 mM 68% relative activity) [Halbwirth 2006b]; 3-hydroxy-5-oxo-4-cyclopropanecarbonyl-cyclohex-3-ene-1-carboxylic acid ethyl ester (1 mM 9% relative activity, 0.1 mM 38% relative activity) [Halbwirth 2006b]; 3-hydroxy-5-oxo-4-propionyl-cyclohex-3-ene-1-(2-dimethylamino)-thiazole (1 mM 25% relative activity, 0.1 mM 56% relative activity) [Halbwirth 2006b]; 3-hydroxy-5-oxo-4-propionyl-cyclohex-3-ene-1-carbaldehyde (1 mM 33% relative activity, 0.1 mM 75% relative activity) [Halbwirth 2006b]; 3-hydroxy-5-oxo-4-propionyl-cyclohex-3-ene-1-carbothioic acid S-ethyl ester (1 mM 15% relative activity, 0.1 mM 40% relative activity) [Halbwirth 2006b]; 3-hydroxy-5-oxo-4-propionyl-cyclohex-3-ene-1-pentanoic acid (1 mM 13% relative activity, 0.1 mM 75% relative activity) [Halbwirth 2006b]; benzene-1,2,4,5-tetracarboxylic acid (1 mM 95% relative activity) [Halbwirth 2006b]; calcium 3-hydroxy-5-oxo-4-propionyl-cyclohex-3-ene-1-carboxylate (1 mM 10% relative activity, 0.1 mM 33% relative activity) [Halbwirth 2006b]; pyridine-2,4-dicarboxylic acid diethyl ester (1 mM 7% relative activity, 0.1 mM 21% relative activity) [Halbwirth 2006b]; pyridine-2,5-dicarboxylic acid (1 mM 3% relative activity, 0.1 mM 11% relative activity) [Halbwirth 2006b]; sodium 4,6-dioxo-2,2-dimethyl-5-(1-alloxyamino-butylidene)-cyclohexane-1-carboxylic acid methyl ester (1 mM 89% relative activity) [Halbwirth 2006b]; prohexadione-Ca (an enzyme inhibitor for 2-oxoglutarate dependent dioxygenases, used as a growth retardant and for control of secondary fire blight, Erwinia amylovora, of apple leaves) [Flachowsky 2012]
Function in Malus domestica: evolution (the enzyme belongs to the 2-oxoglutarate-dependant dioxygenases) [Flachowsky 2012]; malfunction (silencing of flavanone-3-hydroxylase leads to an accumulation of flavanones in leaves, but in contrast not to the formation of 3-deoxyflavonoids. In prohexadione-Ca treated leaves the 3-deoxyflavonoid luteoforol is formed from accumulating flavanones, acting as an antimicrobial compound against the fire blight pathogen Erwinia amylovora. Inducible resistance to fire blight by prohexadione-Ca is not observed with the antisense flavanone-3-hydroxylase apple plants) [Flachowsky 2012]
Expression in Malus domestica: up-regulated (downregulation of flavanone 4-reductase leads to upregulation of other flavanoid pathway genes, inclunding the flavanone 3-hydroxylase, feedback regulation of flavonoid gene expression, overview) [Flachowsky 2012]
Source tissue in Malus domestica: leaf [Halbwirth 2006b]
Variants in Malus domestica: F3H silencing by fht antisense transgenic apple clones construction, diverse transgenic lines, phenotypes, overview [Flachowsky 2012]
pH optimum in Malus domestica: 7.25 [Halbwirth 2006b]; 7.25 (assay at) [Flachowsky 2012]
Temperature optimum in Malus domestica: 30 °C [Halbwirth 2006b]; 30 °C (assay at) [Flachowsky 2012]
Cloning in Malus domestica: expressed in Escherichia coli BL21Star and Rosetta(DE3) cells [Leonard 2006]; expressed in yeast strain InvSc1 [Halbwirth 2006b]; gene fht, transcription profiling and quantitative real-time PCR expression analysis [Flachowsky 2012]
Reaction and mechanism in Petroselinum crispum: a (2S)-flavan-4-one + 2-oxoglutarate + O2 = a (2R,3R)-dihydroflavonol + succinate + CO2 (enzyme catalyzes double-bond formation by direct abstraction of vicinal hydrogen atoms at C-2 and C-3 of the substrate) [Britsch 1990a]
Substrates and products in Petroselinum crispum: (2S)-naringenin + 2-oxoglutarate + O2 -> (2R,3R)-dihydrokaempferol + succinate + CO2 [Britsch 1990a, Gebhardt 2007]; eriodictyol + 2-oxoglutarate + O2 -> (2R,3R)-dihydroquercetin + succinate + CO2 [Britsch 1990a]; no activity with (+)-dihydrokaempferol and (2R)-naringenin [Britsch 1990a]
Metals and ions in Petroselinum crispum: Fe2+ (required) [Britsch 1990a]
Activators (+) in Petroselinum crispum: ascorbate (required) [Britsch 1990a]
Inhibitors (-) in Petroselinum crispum: Cu2+ (in presence of 0.01 mM Fe2+) [Britsch 1990a]; Pyridine-2,4-dicarboxylate (most potent competitive inhibitor) [Britsch 1990a]; Zn2+ (in presence of 0.01 mM Fe2+) [Britsch 1990a]
Ki in Petroselinum crispum: 0.0018 mM for Pyridine 2,4-dicarboxylate [Britsch 1990a]
KM in Petroselinum crispum: 0.005 mM for (2S)-naringenin [Britsch 1990a]; 0.008 mM for (2S)-eriodictyol [Britsch 1990a]; 0.016 mM for 2-oxoglutarate (reaction with naringenin) [Britsch 1990a]
Source tissue in Petroselinum crispum: leaf (immature) [Martens 2003]
Variants in Petroselinum crispum: D195E (mutant constructed to confer flavone synthase activity to flavanone 3beta-hydroxylase. Substrate naringenin is completely converted to flavanone 3beta-hydroxylase product dihydrokaempferol) [Gebhardt 2007]; D195E/L215V/K216R (mutant constructed to confer flavone synthase activity to flavanone 3beta-hydroxylase. Substrate naringenin is completely converted to flavanone 3beta-hydroxylase product dihydrokaempferol) [Gebhardt 2007]; D331H (no catalytic activity) [Gebhardt 2007]; I115T (mutant constructed to confer flavone synthase activity to flavanone 3beta-hydroxylase. Substrate naringenin is completely converted to flavanone 3beta-hydroxylase product dihydrokaempferol) [Gebhardt 2007]; I115T/V116I (mutant constructed to confer flavone synthase activity to flavanone 3beta-hydroxylase. Substrate naringenin is completely converted to flavanone 3beta-hydroxylase product dihydrokaempferol) [Gebhardt 2007]; I115T/V116I/I131F/D195E (mutant constructed to confer flavone synthase activity to flavanone 3beta-hydroxylase. Substrate naringenin is converted to 76% flavanone 3beta-hydroxylase product dihydrokaempferol and to 24% flavone synthase product apigenin) [Gebhardt 2007]; I131F (mutant constructed to confer flavone synthase activity to flavanone 3beta-hydroxylase. Substrate naringenin is completely converted to flavanone 3beta-hydroxylase product dihydrokaempferol) [Gebhardt 2007]; I131F/D195E (mutant constructed to confer flavone synthase activity to flavanone 3beta-hydroxylase. Substrate naringenin is completely converted to flavanone 3beta-hydroxylase product dihydrokaempferol) [Gebhardt 2007]; I131F/D195E/L215V/K216R (mutant constructed to confer flavone synthase activity to flavanone 3beta-hydroxylase. Substrate naringenin is converted to 69% flavanone 3beta-hydroxylase product dihydrokaempferol and to 31% flavone synthase product apigenin) [Gebhardt 2007]; I131F/L215V/K216R (mutant constructed to confer flavone synthase activity to flavanone 3beta-hydroxylase. Substrate naringenin is converted to 78% flavanone 3beta-hydroxylase product dihydrokaempferol and to 22% flavone synthase product apigenin) [Gebhardt 2007]; L215V/K216R (mutant constructed to confer flavone synthase activity to flavanone 3beta-hydroxylase. Substrate naringenin is completely converted to flavanone 3beta-hydroxylase product dihydrokaempferol) [Gebhardt 2007]; M106T (mutant constructed to confer flavone synthase activity to flavanone 3beta-hydroxylase. Substrate naringenin is completely converted to flavanone 3beta-hydroxylase product dihydrokaempferol) [Gebhardt 2007]
Variants in Petroselinum crispum: M106T/I115T/V116I/I131F/D195E (mutant constructed to confer flavone synthase activity to flavanone 3beta-hydroxylase. Substrate naringenin is converted to 66% flavanone 3beta-hydroxylase product dihydrokaempferol and to 34% flavone synthase product apigenin) [Gebhardt 2007]; M106T/I115T/V116I/I131F/D195E/L215V/K216R (mutant constructed to confer flavone synthase activity to flavanone 3beta-hydroxylase. Substrate naringenin is converted to 18% flavanone 3beta-hydroxylase product dihydrokaempferol and to 82% flavone synthase product apigenin) [Gebhardt 2007]; M106T/I131F/D195E (mutant constructed to confer flavone synthase activity to flavanone 3beta-hydroxylase. Substrate naringenin is converted to 85% flavanone 3beta-hydroxylase product dihydrokaempferol and to 15% flavone synthase product apigenin) [Gebhardt 2007]; domain swapping experiments joining the N-terminus of flavanone 3beta-hydroxylase with the C-terminus of flavone synthase I and vice versa. Active site residues of flavanone 3beta-hydroxylase are M106, I115, V116, I131, D195, V200, L215, and K216 [Gebhardt 2007]
Subunits in Petroselinum crispum: dimer (2 * 24000-25000, SDS-PAGE) [Britsch 1990a]
Molecular weight in Petroselinum crispum: 48000 Da (gel filtration) [Britsch 1990a]
pH optimum in Petroselinum crispum: 8.5-8.6 [Britsch 1990a]
Cloning in Petroselinum crispum: expression in Saccharomyces cerevisiae [Gebhardt 2007]
Natural substrates and products in Rubus idaeus: two different protocols for enzyme preparation from eight fruit species [Halbwirth 2009]; naringenin + O2 + 2-oxoglutarate -> dihydrokaempferol + succinate + CO2 (0.046 nmol 14C-labeled substrate, 3.48 mM 2-oxoglutarate, 5 mM FeSO4 * 7 H2O, buffer (0.1 M Tris/HCl, pH 7.5, containing 0.4% sodium ascorbate)) [Halbwirth 2009]; naringenin + 2-oxoglutarate + O2 -> dihydrokaempferol + succinate + CO2 [Flores 2014]
Substrates and products in Rubus idaeus: naringenin + 2-oxoglutarate + O2 -> (2R,3R)-dihydrokaempferol + succinate + CO2 [Halbwirth 2009]; development of a reverse phase (C18) HPLC method (with elutant ethylacetate) for the determination of flavanone 3beta-hydroxylase and other enzyme activities based on the determination of the compounds produced and consumed on the enzymatic reaction in just one chromatographic analysis, method optimisation considering kinetic studies to establish the optimal assay incubation time [Flores 2014]; naringenin + O2 + 2-oxoglutarate -> dihydrokaempferol + succinate + CO2 [Flores 2014]
Cofactors in Rubus idaeus: 2-oxoglutarate [Halbwirth 2009]; ascorbate [Halbwirth 2009]; heme [Halbwirth 2009]
Metals and ions in Rubus idaeus: Fe2+ [Halbwirth 2009]
Specific activity in Rubus idaeus: no activity in unripe fruit, whether with enzyme extraction protocol 1 or 2 [Halbwirth 2009]; 0.000066 µmol/min/mg (leaves: 1105 nkat/kg total protein (enzyme extraction protocol 2), no activity with enzyme extraction protocol 1) [Halbwirth 2009]; 0.000092 µmol/min/mg (ripe fruit: 1537 nkat/kg total protein (enzyme extraction protocol 2), no activity with enzyme extraction protocol 1) [Halbwirth 2009]
Source tissue in Rubus idaeus: fruit (no activity in unripe fruits) [Halbwirth 2009]; fruit (ripe and unripe (50% size, uncolored)) [Halbwirth 2009]; leaf [Halbwirth 2009]; leaf (young, enrolling leaves) [Halbwirth 2009]; protein content of the enzyme in the different plants and tissue preparations obtained with two different protocols [Halbwirth 2009]; berry [Flores 2014]; fruit [Flores 2014]
pH optimum in Rubus idaeus: 7.3 (assay at) [Flores 2014]
Temperature optimum in Rubus idaeus: 30 °C (assay at) [Flores 2014]
Purification in Rubus idaeus: shock frozen fruits are ground in a mill, leaves are ground in liquid nitrogen in a mortar, protocol 1: plant material is homogenized in a mortar with quartz sand and Polyclar AT with extraction buffer (0.1 M Tris-HCl, pH 7.5, containing 0.4% sodium ascorbate) and centrifuged, or protocol 2 (optimized for polyphenol-rich tissues): plant material is homogenized with Polyclar AT in a mortar, transferred to a falcon tube containing Dowex in buffer (0.7 M KH2PO4/K2HPO4, pH 8.0, containing 0.4 M sucrose, 0.4 M sodium ascorbate, 1 mM CaCl2, 30 mM EDTA, 50 mM cysteine, 50 mM DIECA, 1.5% PEG 20000, and 0.1% BSA, kept under nitrogen atmosphere after removing oxygen by boiling), homogenate is filtered (glass wool) and centrifuged, supernatants obtained with both protocols are cleared of low molecular compounds by a Sephadex G25 gel chromatography column [Halbwirth 2009]
Application in Rubus idaeus: analysis (an HPLC method for the determination of phenylalanine ammonia-lyase, flavanone 3-hydroxylase and flavonol synthase enzyme activity is proposed. This method is based on the determination of the compounds produced and consumed on the enzymatic reaction in just one chromatographic analysis. Optimisation of the method consideres kinetic studies to establish the incubation time to perform the assay. The method is an approach to measure the activities of the three enzymes simultaneously increasing the rapidity, selectivity and sensitivity over other exiting methods) [Flores 2014]
Substrates and products in Pyrus communis: eriodictyol + 2-oxoglutarate + O2 -> (2R,3R)-dihydroquercetin + succinate + CO2 [Halbwirth 2006b]; naringenin + 2-oxoglutarate + O2 -> (2R,3R)-dihydrokaempferol + succinate + CO2 [Halbwirth 2006b]
Cofactors in Pyrus communis: ascorbate (required) [Halbwirth 2006b]
Metals and ions in Pyrus communis: Fe2+ (required) [Halbwirth 2006b]
Activators (+) in Pyrus communis: piperazine-1,4-bis-(2-ethane sulfonic acid) (1 mM, 96% relative activity) [Halbwirth 2006b]; pyridine-2,3-dicarboxylic acid (1 mM 205% relative activity, 0.1 mM 120% relative activity) [Halbwirth 2006b]; pyridine-2,6-dicarboxylic acid (1 mM 220% relative activity, 0.1 mM 186% relative activity) [Halbwirth 2006b]; pyridine-2,6-dicarboxylic acid chloride (1 mM, 196% relative activity, 0.1 mM 194% relative activity) [Halbwirth 2006b]; pyrrole-3,4-dicarboxylic acid diethyl ester (1 mM, 113% relative activity) [Halbwirth 2006b]; sodium 4,6-dioxo-2,2-dimethyl-5-(1-alloxyamino-butylidene)-cyclohexane-1-carboxylic acid methyl ester (0.1 mM 115% relative activity) [Halbwirth 2006b]
Inhibitors (-) in Pyrus communis: 3-hydroxy-5-oxo-4-butyryl-cyclohex-3-ene-1-carboxylic acid ethyl ester (1 mM 36% relative activity, 0.1 mM 68% relative activity) [Halbwirth 2006b]; 3-hydroxy-5-oxo-4-cyclopropanecarbonyl-cyclohex-3-ene-1-carboxylic acid ethyl ester (1 mM 9% relative activity, 0.1 mM 38% relative activity) [Halbwirth 2006b]; 3-hydroxy-5-oxo-4-propionyl-cyclohex-3-ene-1-(2-dimethylamino)-thiazole (1 mM 25% relative activity, 0.1 mM 56% relative activity) [Halbwirth 2006b]; 3-hydroxy-5-oxo-4-propionyl-cyclohex-3-ene-1-carbaldehyde (1 mM 33% relative activity, 0.1 mM 75% relative activity) [Halbwirth 2006b]; 3-hydroxy-5-oxo-4-propionyl-cyclohex-3-ene-1-carbothioic acid S-ethyl ester (1 mM 15% relative activity, 0.1 mM 40% relative activity) [Halbwirth 2006b]; 3-hydroxy-5-oxo-4-propionyl-cyclohex-3-ene-1-pentanoic acid (1 mM 13% relative activity, 0.1 mM 75% relative activity) [Halbwirth 2006b]; benzene-1,2,4,5-tetracarboxylic acid (1 mM 95% relative activity) [Halbwirth 2006b]; calcium 3-hydroxy-5-oxo-4-propionyl-cyclohex-3-ene-1-carboxylate (1 mM 10% relative activity, 0.1 mM 33% relative activity) [Halbwirth 2006b]; pyridine-2,4-dicarboxylic acid diethyl ester (1 mM 7% relative activity, 0.1 mM 21% relative activity) [Halbwirth 2006b]; pyridine-2,5-dicarboxylic acid (1 mM 3% relative activity, 0.1 mM 11% relative activity) [Halbwirth 2006b]; sodium 4,6-dioxo-2,2-dimethyl-5-(1-alloxyamino-butylidene)-cyclohexane-1-carboxylic acid methyl ester (1 mM 89% relative activity) [Halbwirth 2006b]
Source tissue in Pyrus communis: leaf [Halbwirth 2006b]
pH optimum in Pyrus communis: 7.25 [Halbwirth 2006b]
Temperature optimum in Pyrus communis: 30 °C [Halbwirth 2006b]
Cloning in Pyrus communis: expressed in yeast strain InvSc1 [Halbwirth 2006b]
Natural substrates and products in Rubus plicatus: two different protocols for enzyme preparation from eight fruit species [Halbwirth 2009]; naringenin + O2 + 2-oxoglutarate -> dihydrokaempferol + succinate + CO2 (0.046 nmol 14C-labeled substrate, 3.48 mM 2-oxoglutarate, 5 mM FeSO4 * 7 H2O, buffer (0.1 M Tris/HCl, pH 7.5, containing 0.4% sodium ascorbate)) [Halbwirth 2009]
Substrates and products in Rubus plicatus: naringenin + 2-oxoglutarate + O2 -> (2R,3R)-dihydrokaempferol + succinate + CO2 [Halbwirth 2009]; naringenin + O2 + 2-oxoglutarate -> dihydrokaempferol + succinate + CO2 [Flores 2014]
Cofactors in Rubus plicatus: 2-oxoglutarate [Halbwirth 2009]; ascorbate [Halbwirth 2009]; heme [Halbwirth 2009]
Metals and ions in Rubus plicatus: Fe2+ [Halbwirth 2009]
Specific activity in Rubus plicatus: 0.000012 µmol/min/mg (leaves: 198 nkat/kg total protein (enzyme extraction protocol 1)) [Halbwirth 2009]; 0.000012 µmol/min/mg (leaves: 198 nkat/kg total protein (enzyme extraction protocol 2)) [Halbwirth 2009]; 0.000023 µmol/min/mg (ripe fruit: 388 nkat/kg total protein (enzyme extraction protocol 1)) [Halbwirth 2009]; 0.000026 µmol/min/mg (unripe fruit: 440 nkat/kg total protein (enzyme extraction protocol 2), no activity with enzyme extraction protocol 1) [Halbwirth 2009]; 0.000027 µmol/min/mg (ripe fruit: 443 nkat/kg total protein (enzyme extraction protocol 2)) [Halbwirth 2009]
Source tissue in Rubus plicatus: fruit [Halbwirth 2009, Flores 2014]; fruit (ripe and unripe (50% size, uncolored)) [Halbwirth 2009]; leaf [Halbwirth 2009]; leaf (young, enrolling leaves) [Halbwirth 2009]; protein content of the enzyme in the different plants and tissue preparations obtained with two different protocols [Halbwirth 2009]
pH optimum in Rubus plicatus: 7.3 (assay at) [Flores 2014]
Temperature optimum in Rubus plicatus: 30 °C (assay at) [Flores 2014]
Purification in Rubus plicatus: shock frozen fruits are ground in a mill, leaves are ground in liquid nitrogen in a mortar, protocol 1: plant material is homogenized in a mortar with quartz sand and Polyclar AT with extraction buffer (0.1 M Tris-HCl, pH 7.5, containing 0.4% sodium ascorbate) and centrifuged, or protocol 2 (optimized for polyphenol-rich tissues): plant material is homogenized with Polyclar AT in a mortar, transferred to a falcon tube containing Dowex in buffer (0.7 M KH2PO4/K2HPO4, pH 8.0, containing 0.4 M sucrose, 0.4 M sodium ascorbate, 1 mM CaCl2, 30 mM EDTA, 50 mM cysteine, 50 mM DIECA, 1.5% PEG 20000, and 0.1% BSA, kept under nitrogen atmosphere after removing oxygen by boiling), homogenate is filtered (glass wool) and centrifuged, supernatants obtained with both protocols are cleared of low molecular compounds by a Sephadex G25 gel chromatography column [Halbwirth 2009]
Application in Rubus plicatus: analysis (an HPLC method for the determination of phenylalanine ammonia-lyase, flavanone 3-hydroxylase and flavonol synthase enzyme activity is proposed. This method is based on the determination of the compounds produced and consumed on the enzymatic reaction in just one chromatographic analysis. Optimisation of the method consideres kinetic studies to establish the incubation time to perform the assay. The method is an approach to measure the activities of the three enzymes simultaneously increasing the rapidity, selectivity and sensitivity over other exiting methods) [Flores 2014]

Enzyme: EC 1.14.11.9: flavanone 3-dioxygenase.
Class: Oxidoreductases > Acting on paired donors, with incorporation or reduction of molecular oxygen > With 2-oxoglutarate as one donor, and incorporation of one atom of oxygen into each donor
Synonyms: (2S)-flavanone 3-hydroxylase, AaF3H, AcF3H, BnF3H, CsF3H, CtF3H, F3H, F3H protein, F3H1, F3H2, FHT, FHTPH, flavanone 3-dioxygenase, flavanone 3-hydroxylase, flavanone 3beta-hydroxylase, flavanone synthase I, flavanone-3-hydroxylase, FLS1, FLS2, FS I, LcF3H, naringenin 3-dioxygenase, naringenin,2-oxoglutarate:oxygen oxidoreductase (3-hydroxylating), oxygenase, flavanone 3-di-, PeF3H, PgF3H, PnF3H, RtF3H1, RtF3H2, VcF3H
KEGG pathways: Biosynthesis of secondary metabolites; Flavonoid biosynthesis
MetaCyc pathways: flavonoid biosynthesis; flavonoid biosynthesis (in equisetum); leucodelphinidin biosynthesis; leucopelargonidin and leucocyanidin biosynthesis; pinobanksin biosynthesis
Protein in Petunia x hybrida: studied in [Britsch 1990b, Britsch 1986, Lukacin 1997, Lukacin 2000a, Britsch 1993, Lukacin 2000b, Wellmann 2004]; O22530, FL (Q07512) [Kallscheuer 2017]
Names used in Petunia x hybrida: FHT [Wellmann 2004]; flavanone 3beta-hydroxylase [Wellmann 2004]; F3H [Kallscheuer 2017]; flavanone 3-hydroxylase [Kallscheuer 2017]
Protein in Malus domestica: studied in [Leonard 2006]; cultivars M9 and Weirouge [Halbwirth 2006b]; cv. Pinova, gene fht [Flachowsky 2012]
Names used in Malus domestica: FHT [Leonard 2006, Halbwirth 2006b, Flachowsky 2012]; flavanone 3beta-hydroxylase [Leonard 2006, Halbwirth 2006b]; F3H [Halbwirth 2006b, Flachowsky 2012]; flavanone-3-hydroxylase [Flachowsky 2012]
Protein in Petroselinum crispum: studied in [Britsch 1990a, Gebhardt 2007]; FHT (Q7XZQ7) (cv. Italian Giant) [Martens 2003]
Names used in Petroselinum crispum: FHT [Martens 2003]; flavanone 3beta-hydroxylase [Martens 2003]
Protein in Rubus idaeus: raspberry [Halbwirth 2009]; studied in [Flores 2014]
Names used in Rubus idaeus: FHT [Halbwirth 2009, Flores 2014]; flavanone 3-dioxygenase [Halbwirth 2009]; flavanone 3-hydroxylase [Halbwirth 2009]; flavanone 3beta-hydroxylase [Flores 2014]
Protein in Pyrus communis: cultivars Pyrodwarf and Conference [Halbwirth 2006b]
Names used in Pyrus communis: F3H [Halbwirth 2006b]; FHT [Halbwirth 2006b]; flavanone 3beta-hydroxylase [Halbwirth 2006b]
Protein in Rubus plicatus: blackberry [Halbwirth 2009]; studied in [Flores 2014]
Names used in Rubus plicatus: FHT [Halbwirth 2009, Flores 2014]; flavanone 3-dioxygenase [Halbwirth 2009]; flavanone 3-hydroxylase [Halbwirth 2009]

References:
[Britsch 1990a] Britsch, L. Purification and characterization of flavone synthase I, a 2-oxoglutarate-dependent desaturase (1990), Arch. Biochem. Biophys., 282, 152-160.
[Britsch 1990b] Britsch, L. Purification of flavanone 3 beta-hydroxylase from Petunia hybrida: antibody preparation and characterization of a chemogenetically defined mutant (1990), Arch. Biochem. Biophys., 276, 348-354.
[Britsch 1986] Britsch, L.; Grisebach, H. Purification and characterization of (2S)-flavanone 3-hydroxylase from Petunia hybrida (1986), Eur. J. Biochem., 156, 569-577.
[Lukacin 1997] Lukacin, R.; Britsch, L. Identification of strictly conserved histidine and arginine residues as part of the active site in Petunia hybrida flavanone 3beta-hydroxylase (1997), Eur. J. Biochem., 249, 748-757.
[Lukacin 2000a] Lukacin, R.; Groning, I.; Pieper, U.; Matern, U. Site-directed mutagenesis of the active site serine290 in flavanone 3beta-hydroxylase from Petunia hybrida (2000), Eur. J. Biochem., 267, 853-860.
[Britsch 1993] Britsch, L.; Dedio, J.; Saedler, H.; Forkmann, G. Molecular characterization of flavanone 3 beta-hydroxylases. Consensus sequence, comparison with related enzymes and the role of conserved histidine residues (1993), Eur. J. Biochem., 217, 745-754.
[Lukacin 2000b] Lukacin, R.; Urbanke, C.; Groning, I.; Matern, U. The monomeric polypeptide comprises the functional flavanone 3beta-hydroxylase from Petunia hybrida (2000), FEBS Lett., 467, 353-358.
[Martens 2003] Martens, S.; Forkmann, G.; Britsch, L.; Wellmann, F.; Matern, U.; Lukacin, R. Divergent evolution of flavonoid 2-oxoglutarate-dependent dioxygenases in parsley (2003), FEBS Lett., 544, 93-98.
[Wellmann 2004] Wellmann, F.; Matern, U.; Lukacin, R. Significance of C-terminal sequence elements for Petunia flavanone 3beta-hydroxylase activity (2004), FEBS Lett., 561, 149-154.
[Leonard 2006] Leonard, E.; Yan, Y.; Koffas, M.A. Functional expression of a P450 flavonoid hydroxylase for the biosynthesis of plant-specific hydroxylated flavonols in Escherichia coli (2006), Metab. Eng., 8, 172-181.
[Halbwirth 2006b] Halbwirth, H.; Fischer, T.C.; Schlangen, K.; Rademacher, W.; Schleifer, K.; Forkmann, G.; Stich, K. Screening for inhibitors of 2-oxoglutarate-dependent dioxygenases: Flavanone 3?-hydroxylase and flavonol synthase (2006), Plant Sci., 171, 194-205.
[Gebhardt 2007] Gebhardt, Y.H.; Witte, S.; Steuber, H.; Matern, U.; Martens, S. Evolution of flavone synthase I from parsley flavanone 3beta-hydroxylase by site-directed mutagenesis (2007), Plant Physiol., 144, 1442-1454.
[Halbwirth 2009] Halbwirth, H.; Waldner, I.; Miosic, S.; Ibanez, M.; Costa, G.; Stich, K. Measuring flavonoid enzyme activities in tissues of fruit species (2009), J. Agric. Food Chem., 57, 4983-4987.
[Flachowsky 2012] Flachowsky, H.; Halbwirth, H.; Treutter, D.; Richter, K.; Hanke, M.V.; Szankowski, I.; Gosch, C.; Stich, K.; Fischer, T.C. Silencing of flavanone-3-hydroxylase in apple (Malus x domestica Borkh.) leads to accumulation of flavanones, but not to reduced fire blight susceptibility (2012), Plant Physiol. Biochem., 51, 18-25.
[Flores 2014] Flores, G.; de la Pena Moreno, F.; Blanch, G.P.; del Castillo, M.L. Phenylalanine ammonia-lyase, flavanone 3beta-hydroxylase and flavonol synthase enzyme activity by a new in vitro assay method in berry fruits (2014), Food Chem., 153, 130-133 .
[Kallscheuer 2017] Kallscheuer, N.; Vogt, M.; Bott, M.; Marienhagen, J. Functional expression of plant-derived O-methyltransferase, flavanone 3-hydroxylase, and flavonol synthase in Corynebacterium glutamicum for production of pterostilbene, kaempferol, and quercetin (2017), J. Biotechnol., 258, 190-196 .